Application and prospect of targeting innate immune sensors in the treatment of autoimmune diseases
Application and prospect of targeting innate immune sensors in the treatment of autoimmune diseases. Jun Liu, et al. Cell Biosci. 2022;12:68. PMC9134593, F3

The signaling pathways for RLRs. After RNA virus or DNA virus infection, RIG-I recognizes 5’-ppp-dsRNA, 5’-ppp-ssRNA, and short dsRNA, while MDA-5 recognizes long dsRNA. Then RIG-I and MDA5 undergo lysine 63-linked polyubiquitin modification and form homotetramerization, respectively. Afterward, the homotetramerization recruits the MAVS and activates TRAF, which further activates TRAF3-TBK1-IKKε-IRF3/IRF7 pathway to produce type I IFNs, and activates RIP1-IKK complex-NF-κB pathway to induce proinflammatory cytokines secretion, including IL-1β, IL-6, IL-8 and TNF-α

Possible Homo sapiens genes, matched automatically to the figure's text: IRF7, TBK1, TRAF3, IRF3, MAVS, TRADD, TRAF2, TRAF6, IL1B
